Schematic diagram showing hypothetical metabolic  pathway of sialyl 6-sulfo Lewis X
Regulation of selectin binding activity by cyclization of sialic  acid moiety of carbohydrate ligands on human leukocytes. Chikako Mitsuoka, et al. Proc Natl Acad Sci U S A. 1999 Feb 16;96(4):1597-1602. PMC15530, F5

Schematic diagram showing hypothetical metabolic pathway of sialyl 6-sulfo Lewis X. The specific detection of de-N-acetyl sialyl 6-sulfo Lewis X by the NDA series antibodies is described elsewhere (C.M., S.K., H.I., M.K., and R.K., unpublished work).
